A KEGG ortholog group

## Functional classification
- KEGG Orthology (KO) > Brite Hierarchies > Protein families: genetic information processing > Transcription factors
- Transcription factors > Eukaryotic type > Zinc finger > Cys2His2 others

The ortholog described above: protein suppressor of FRI 4
KEGG ortholog K27810
Symbol: SUF4

## Genes in model organisms
- Arabidopsis thaliana (thale cress): SUF4
- Oryza sativa japonica (Japanese rice): 4347855

## References
- Choi K et al. The FRIGIDA complex activates transcription of FLC, a strong flowering repressor in Arabidopsis, by recruiting chromatin modification factors. Plant Cell 23:289-303 (2011) PMID:21282526
- Kim S et al. SUPPRESSOR OF FRIGIDA4, encoding a C2H2-Type zinc finger protein, represses flowering by transcriptional activation of Arabidopsis FLOWERING LOCUS C. Plant Cell 18:2985-98 (2006) PMID:17138694
